Organism: Streptococcus mutans serotype c (strain ATCC 700610 / UA159)

Sub-pathway: L-isoleucine from 2-oxobutanoate
Step 2 of 4: Ketol-acid reductoisomerase (NADP(+)), gene ilvC (SMU_233), UniProt Q8DW43, EC 1.1.1.86
  (2R)-2,3-dihydroxy-3-methylbutanoate + NADP(+) = (2S)-2-acetolactate + NADPH + H(+) [RHEA:22068]
  (2R,3R)-2,3-dihydroxy-3-methylpentanoate + NADP(+) = (S)-2-ethyl-2-hydroxy-3-oxobutanoate + NADPH + H(+) [RHEA:13493]
  Cofactors: Mg(2+)
  Evidence for the pathway: by sequence model
Step 3 of 4: Dihydroxy-acid dehydratase, gene ilvD (SMU_2128), UniProt Q8DRT7, EC 4.2.1.9
  (2R)-2,3-dihydroxy-3-methylbutanoate => 3-methyl-2-oxobutanoate + H2O [RHEA:24809]
  (2R,3R)-2,3-dihydroxy-3-methylpentanoate => (S)-3-methyl-2-oxopentanoate + H2O [RHEA:27694]
  Cofactors: [2Fe-2S] cluster, Mg(2+)
  Function: Functions in the biosynthesis of branched-chain amino acids. Catalyzes the dehydration of (2R,3R)-2,3-dihydroxy-3-methylpentanoate (2,3-dihydroxy-3-methylvalerate) into 2-oxo-3-methylpentanoate (2-oxo-3-methylvalerate) and of (2R)-2,3-dihydroxy-3-methylbutanoate (2,3-dihydroxyisovalerate) into 2-oxo-3-methylbutanoate (2-oxoisovalerate), the penultimate precursor to L-isoleucine and L-valine, respectively.
  Evidence for the pathway: by sequence model

Pathway: L-isoleucine biosynthesis (amino-acid biosynthesis) in Streptococcus mutans serotype c (strain ATCC 700610 / UA159).
